# trimethyltridecatetraene synthase
KEGG ortholog K22640
Symbol: CYP92C6
EC: 1.14.14.58

[Reactions catalysed]
* (E,E)-Geranyllinalool + [Reduced NADPH---hemoprotein reductase] + Oxygen <=> (E,E)-4,8,12-Trimethyltrideca-1,3,7,11-tetraene + But-3-en-2-one + [Oxidized NADPH---hemoprotein reductase] + 2 H2O (R10562)

[Pathways]
* Diterpenoid biosynthesis (map00904)

[Functional classification]
* KEGG Orthology (KO) > Brite Hierarchies > Protein families: metabolism > Cytochrome P450
* Enzymes > 1. Oxidoreductases > 1.14  Acting on paired donors, with incorporation or reduction of molecular oxygen > 1.14.14  With reduced flavin or flavoprotein as one donor, and incorporation of one atom of oxygen into the other donor > 1.14.14.58  trimethyltridecatetraene synthase
* Cytochrome P450 > Cytochrome P450, plant type > CYP92 family

[Genes in model organisms]
* Oryza sativa japonica (Japanese rice): 4333585

[References]
* Richter A et al. Characterization of Biosynthetic Pathways for the Production of the Volatile Homoterpenes DMNT and TMTT in Zea mays. Plant Cell 28:2651-2665 (2016) doi:10.1105/tpc.15.00919
